Azirkitug (USAN/INN)
KEGG drug D13130

Properties:
Formula: C6466H10016N1724O2006S44
Exact mass: 145320.2450
Mol weight: 145410.00
Type: Peptide Monoclonal antibody
Sequence: (Heavy chain) EVQLVESGGG LVQPGGSLKL SCAASGFIFS NAVMYWVRQA SGKGLEWVAR IKTKFNNYAT YYADAVKGRF TISRDDSKNM VYLQMNSLKT EDTAVYYCTA GDRNKPFAYW GQGTLVTVSS ASTKGPSVFP LAPSSKSTSG GTAALGCLVK DYFPEPVTVS WNSGALTSGV HTFPAVLQSS GLYSLSSVVT VPSSSLGTQT YICNVNHKPS NTKVDKKVEP KSCDKTHTCP PCPAPELLGG PSVFLFPPKP KDTLMISRTP EVTCVVVDVS HEDPEVKFNW YVDGVEVHNA KTKPREEQYN STYRVVSVLT VLHQDWLNGK EYKCKVSNKA LPAPIEKTIS KAKGQPREPQ VYTLPPSREE MTKNQVSLTC LVKGFYPSDI AVEWESNGQP ENNYKTTPPV LDSDGSFFLY SKLTVDKSRW QQGNVFSCSV MHEALHNHYT QKSLSLSPGK (Light chain) ETVVTQSPAT LSLSPGERAT LSCRASTSVI TLLHWFQQKP GQAPRLLIHG ASNLESRVPA RFSGSGSGTD FTLTISSLEP EDFATYFCQQ SWNDPYTFGQ GTKLEIKRTV AAPSVFIFPP SDEQLKSGTA SVVCLLNNFY PREAKVQWKV DNALQSGNSQ ESVTEQDSKD STYSLSSTLT LSKADYEKHK VYACEVTHQG LSSPVTKSFN RGEC (Disulfide bridge: H22-H98, H147-H203, H223-L214, H229-H'229, H232-H'232, H370-H428, H264-H324, H'22-H'98, H'147-H'203, H'223-L'214, H'370-H'428, H'264-H'324, L23-L88, L134-L194, L'23-L'88, L'134-L'194)

Efficacy:
Antineoplastic, Immunomodulator

Targets:
CCR8

Pathways of the targets:
Cytokine-cytokine receptor interaction (hsa04060)
Chemokine signaling pathway (hsa04062)

Classification:
Target-based classification of drugs > Cytokines and receptors > Cytokine receptors > Chemokine receptors > CCR8

Comment:
Treatment of solid tumors

Cross-references:
CAS: 2837169-12-5
PubChem: 513757667
